Renin-angiotensin system inhibitor
KEGG drug group DG01925

Class
  Cardiovascular agent

Members
  Angiotensin-converting enzyme inhibitor
  D00251  Captopril (JP19/USP/INN)  <JP/US>
  DG00335  Enalapril
  D07892  Enalapril (INN)
  D00621  Enalapril maleate (JP19/USP)  <JP/US>
  DG00336  Lisinopril
  D08131  Lisinopril (INN)
  D00362  Lisinopril (USP); Lisinopril hydrate (JP19)  <JP/US>
  DG00337  Perindopril
  D03753  Perindopril (USAN/INN)
  D00624  Perindopril erbumine (JAN/USP)  <JP/US>
  D11580  Perindopril arginine
  D00421  Ramipril (USP/INN)  <US>
  DG00338  Quinapril
  D03752  Quinapril (INN)
  D00459  Quinapril hydrochloride (JP19/USP)  <US>
  DG00339  Benazepril
  D07499  Benazepril (INN)
  D00620  Benazepril hydrochloride (JAN/USP)  <US>
  DG00340  Cilazapril
  D07699  Cilazapril (INN)
  D01069  Cilazapril (USAN); Cilazapril hydrate (JP19)
  DG00341  Fosinopril
  D07992  Fosinopril (INN)
  D00622  Fosinopril sodium (USP)  <US>
  D00383  Trandolapril (JAN/USP/INN)  <JP/US>
  DG00342  Spirapril
  D08529  Spirapril (INN)
  D03765  Spirapril hydrochloride (USAN)
  DG00343  Delapril
  D07781  Delapril (INN)
  D01667  Delapril hydrochloride (JAN/USAN)  <JP>
  DG00344  Moexipril
  D08225  Moexipril (INN)
  D00623  Moexipril hydrochloride (USP)  <US>
  DG00345  Temocapril
  D08566  Temocapril (INN)
  D01119  Temocapril hydrochloride (JP19/USAN)  <JP>
  DG00346  Zofenopril
  D08688  Zofenopril (INN)
  D03767  Zofenopril calcium (USAN)
  DG00347  Imidapril
  D08068  Imidapril (INN)
  D01549  Imidapril hydrochloride (JP19)  <JP>
  D01900  Alacepril (JP19/INN)  <JP>
  D03769  Enalaprilat (USP)  <US>
  D03077  Benazeprilat (USAN/INN)
  D03440  Ceronapril (USAN/INN)
  D03756  Indolapril hydrochloride (USAN)
  D03758  Libenzapril (USAN/INN)
  D03760  Pentopril (USAN/INN)
  D03763  Pivopril (USAN/INN)
  D03772  Fosinoprilat (USAN/INN)
  D03773  Quinaprilat (USAN/INN)
  D03775  Spiraprilat (USAN/INN)
  D03776  Zofenoprilat arginine (USAN)
  D06076  Teprotide (USAN/INN)
  Renin inhibitor
  D09038  Remikiren (INN)
  DG00352  Aliskiren
  D03208  Aliskiren (USAN/INN)
  D06412  Aliskiren fumarate (JAN/USAN)  <JP/US>
  D03738  Enalkiren (USAN/INN)
  D03741  Ditekiren (USAN)
  D03743  Terlakiren (USAN/INN)
  D03745  Zankiren hydrochloride (USAN)
  Angiotensin II receptor antagonist
  DG00348  Losartan
  D08146  Losartan (INN)
  D00357  Losartan potassium (JP19/USP)  <JP/US>
  DG00349  Eprosartan
  D04040  Eprosartan (USAN/INN)
  D02082  Eprosartan mesylate (USAN)
  D00400  Valsartan (JP19/USP/INN)  <JP/US>
  D00523  Irbesartan (JP19/USP/INN)  <JP/US>
  D06010  Tasosartan (USAN/INN)
  DG00350  Candesartan
  D00522  Candesartan (USAN/INN)
  D00626  Candesartan cilexetil (JP19/USP)  <JP/US>
  D00627  Telmisartan (JP19/USP/INN)  <JP/US>
  DG01544  Olmesartan
  D05246  Olmesartan (USAN/INN)
  D01204  Olmesartan medoxomil (JP19/USP)  <JP/US>
  DG00351  Azilsartan
  D08864  Azilsartan (JAN/USAN/INN)  <JP>
  D08067  Azilsartan medoxomil (USAN)
  D08865  Azilsartan kamedoxomil (USAN)  <US>
  D10556  Fimasartan (INN)
  D01922  Pratosartan (JAN/INN)
  D04126  Saralasin acetate (USAN)
  D04243  Forasartan (USAN/INN)
  D05801  Saprisartan potassium (USAN)
  D10276  Captopril and hydrochlorothiazide  <US>
  D10277  Enalapril maleate and hydrochlorothiazide  <US>
  D10268  Hydrochlorothiazide and lisinopril  <US>
  D10278  Quinapril hydrochloride and hydrochlorothiazide  <US>
  D10279  Benazepril hydrochloride and hydrochlorothiazide  <US>
  D10280  Fosinopril and hydrochlorothiazide  <US>
  D10281  Moexipril hydrochloride and hydrochlorothiazide
  D11581  Perindopril and amlodipine
  D10282  Trandolapril and verapamil hydrochloride  <US>
  D07895  Losartan potassium and hydrochlorothiazide (JP19)  <JP/US>
  D10283  Eprosartan mesylate and hydrochlorothiazide
  D09197  Valsartan and hydrochlorothiazide (JP19)  <JP/US>
  D10249  Irbesartan and hydrochlorothiazide  <US>
  D10480  Irbesartan and trichlormethiazide  <JP>
  D09196  Candesartan cilexetil and hydrochlorothiazide (JP19)  <JP/US>
  D09219  Telmisartan and hydrochlorothiazide (JP19)  <JP/US>
  D10284  Olmesartan medoxomil and hydrochlorothiazide  <US>
  D10589  Azilsartan medoxomil and chlorthalidone  <US>
  D09745  Valsartan and amlodipine besilate  <JP/US>
  D10285  Amlodipine besylate and olmesartan medoxomil  <US>
  D09743  Telmisartan and amlodipine besilate (JP19)  <JP/US>
  D10243  Irbesartan and amlodipine besilate (JP19)  <JP>
  D07569  Candesartan cilexetil and anmlodipine besylate (JP19)  <JP>
  D10286  Amlodipine, valsartan and hydrochlorothiazide  <US>
  D10287  Aliskiren hemifumarate and valsartan
  D10288  Olmesartan medoxomil, amlodipine besylate and hydrochlorothiazide  <US>
  D10226  Sacubitril valsartan sodium hydrate (JAN)  <JP/US>
  D11388  Nebivolol and valsartan
  D10805  Telmisartan, amlodipine and hydrochlorothiazide  <JP>
  D09594  Olmesartan medoxomil and azelnidipine  <JP>
  D10524  Azilsartan and amlodipine besilate  <JP>
  D10525  Valsartan and cilnidipine  <JP>
